Fb,C3 with H2O

Organism: Homo sapiens
Cofactors: Water

Subunits:
Complement factor B (CFB, UniProt P00751), EC 3.4.21.47. Factor B which is part of the alternate pathway of the complement system is cleaved by factor D into 2 fragments: Ba and Bb. Bb, a serine protease, then combines with complement factor 3b to generate the C3 or C5 convertase. It has also been implicated in proliferation and differentiation of preactivated B-lymphocytes, rapid spreading of peripheral blood monocytes, stimulation of lymphocyte blastogenesis and lysis of erythrocytes. Ba inhibits the proliferation of preactivated B-lymphocytes.
Complement C3 (C3, UniProt P01024). C3 plays a central role in the activation of the complement system. Its processing by C3 convertase is the central reaction in both classical and alternative complement pathways. After activation C3b can bind covalently, via its reactive thioester, to cell surface carbohydrates or immune aggregates.

Regulation:
Fb,C3 with H2O activates (+) Complement C3